A glycan

Properties:
- Mass: 1605.4 (Cer)
- Composition: (Gal)2 (GalNAc)1 (Glc)1 (Neu5Ac)2 (Neu5Ac9Ac)1 (Cer)1

The glycan described above: 9-O-Ac-GT1b
KEGG glycan G00186
Also called: (Gal)2 (GalNAc)1 (Glc)1 (Neu5Ac)2 (Neu5Ac9Ac)1 (Cer)1

Cross-references:
- CCSD
- GlyTouCan: G46774NB
- JCGGDB: JCGG-STR030964
- LipidBank: GSG1223

References:
- Ghidoni R et al. Isolation and characterization of a trisialoganglioside from mouse brain, containing 9-O-acetyl-N-acetylneuraminic acid. J Biol Chem 255:6990-5 (1980) PMID:7391062
- Valsecchi M et al. Changes in the ganglioside long-chain base composition of rat cerebellar granule cells during differentiation and aging in culture. J Neurochem 60:193-6 (1993) PMID:8417139
- Kohla G et al. Gangliosides with O-acetylated sialic acids in tumors of neuroectodermal origin. Neurochem Res 27:583-92 (2002) PMID:12374193
